dTDP-β-L-mycarose biosynthesis

Source: MetaCyc pathway diagram

Identifier: PWY-6976

Processes:
1. H+ + dTTP + α-D-glucopyranose 1-phosphate <=> diphosphate + dTDP-α-D-glucose
   catalysed by: GerD; glucose-1-phosphate thymidylyltransferase; MtmD; RmlA; RfbA; Gtt; OleS; NovV; JadQ; RfbA (needs or is activated by Mg2+) (inhibited by diphosphate, dTDP-α-D-glucose, UDP-D-glucose, dTDP-β-L-rhamnose); MegL; RffH; DnmL
2. dTDP-α-D-glucose => H2O + dTDP-4-dehydro-6-deoxy-α-D-glucopyranose
   catalysed by: MtmE; RmlB; Gdh (needs or is activated by NAD+) (inhibited by dTDP, dTTP); Gdh (needs or is activated by NAD+); DesIV; RavE; NovT; MegM; RfbB (needs or is activated by NAD+) (inhibited by TDP-6-deoxy-D-glucose, R'C(R)SH); dTDP-glucose 4,6-dehydratase; OleE; RffG; JadT; DnmM; GerE; dTDP-glucose-4,6-dehydratase
3. dTDP-4-dehydro-6-deoxy-α-D-glucopyranose => H+ + H2O + dTDP-2,6-dideoxy-D-glycero-hex-2-enos-4-ulose
   catalysed by: MegT; SACE_0717; MtmV; OleV; EvaA; SpnO; JadO
4. 2 H+ + NAD(P)H + dTDP-2,6-dideoxy-D-glycero-hex-2-enos-4-ulose => dTDP-4-dehydro-2,6-dideoxy-α-D-allose + NAD(P)+
   catalysed by: SACE_0727; MegBII aldo-keo reductase (MegBII, MegBIIb)
5. dTDP-4-dehydro-2,6-dideoxy-α-D-allose + SAM => SAH + H+ + dTDP-4-dehydro-3-C-methyl-2,6-dideoxy-α-L-allose
   catalysed by: SACE_0731
6. dTDP-4-dehydro-3-C-methyl-2,6-dideoxy-α-L-allose => dTDP-4-dehydro-3-C-methyl-2,6-dideoxy-β-L-galactose
   catalysed by: SACE_0714
7. dTDP-4-dehydro-3-C-methyl-2,6-dideoxy-β-L-galactose + H+ + NADPH => NADP+ + dTDP-β-L-mycarose
   catalysed by: dTDP-4-dehydro-3-methyl-2,6-dideoxy-α-L-galactose 4-ketoreductase
